DNA-directed RNA polymerases I, II, and III subunit RPABC4
KEGG ortholog K03009
Symbol: RPABC4, RPB12, POLR2K

## Pathways
  RNA polymerase (map03020)
  Nucleotide excision repair (map03420)
  Cytosolic DNA-sensing pathway (map04623)
  Huntington disease (map05016)

## Functional classification
  KEGG Orthology (KO) > Brite Hierarchies > Protein families: genetic information processing > Transcription machinery
  KEGG Orthology (KO) > Brite Hierarchies > Protein families: genetic information processing > DNA repair and recombination proteins
  Transcription machinery > Eukaryotic type > RNA polymerase II system > RNA polymerase II > Pol I, II, III common subunits
  Transcription machinery > Eukaryotic type > RNA polymerase III system > RNA polymerase III > Pol I, II, III common subunits
  Transcription machinery > Eukaryotic type > RNA polymerase I system > RNA polymerase I > Pol I, II, III common subunits
  DNA repair and recombination proteins > Eukaryotic type > SSBR (single strand breaks repair) > NER (nucleotide excision repair) > TCR (transcription coupled repair) factors > DNA-directed RNA polymerase II complex
  RNA polymerases [br01611.html] > RNA polymerases in prokaryotes and eukaryotes

## Genes in model organisms
  Homo sapiens (human): POLR2K
  Mus musculus (house mouse): Polr2k
  Drosophila melanogaster (fruit fly): Polr2K
  Caenorhabditis elegans (nematode): rpb-12
  Saccharomyces cerevisiae (budding yeast): RPC10
  Arabidopsis thaliana (thale cress): AT1G53690, NRPB12
  Rattus norvegicus (rat): Polr2k
  Danio rerio (zebrafish): polr2k
  Schizosaccharomyces pombe (fission yeast): rpc10
  Oryza sativa japonica (Japanese rice): 136357350, 9269422, 9272152

## Cross-references
  COG: COG1996

## References
  Shpakovski GV et al. Four subunits that are shared by the three classes of RNA polymerase are functionally interchangeable between Homo sapiens and Saccharomyces cerevisiae. Mol Cell Biol 15:4702-10 (1995) PMID:7651387
  Kuhn CD et al. Functional architecture of RNA polymerase I. Cell 131:1260-72 (2007) doi:10.1016/j.cell.2007.10.051
